SR 144528
Rattus norvegicus, Comparative Toxicogenomics Database, MeSH C110630

SR 144528 binds to protein:
- Cnr2 (PMID 10688601)

Interactions in context:
- SR 144528 binds to and results in decreased activity of CNR2 protein (PMID 12509806, 17572696, 21871882)
- [SR 144528 binds to and results in decreased activity of CNR2 protein] which results in decreased susceptibility to (3R)-((2,3-dihydro-5-methyl-3-((4-morpholinyl)methyl)pyrrolo-(1,2,3-de)-1,4-benzoxazin-6-yl)(1-naphthalenyl))methanone (PMID 17572696)
- [SR 144528 binds to and results in decreased activity of CNR2 protein] which results in decreased susceptibility to palmidrol analog (PMID 17558434)
- SR 144528 inhibits the reaction [[3-(1,1-dimethyl-heptyl)-1-9-dihydroxy-benzo(c)chromen-6-one binds to and results in increased activity of CNR2 protein] which results in decreased susceptibility to Paclitaxel] (PMID 18664590)
- SR 144528 inhibits the reaction [[AM 1241 binds to and results in increased activity of CNR2 protein] which results in decreased susceptibility to Paclitaxel] (PMID 18664590)
- SR 144528 inhibits the reaction [CNR2 protein affects the susceptibility to Dronabinol] (PMID 18247131)
- SR 144528 inhibits the reaction [(3R)-((2,3-dihydro-5-methyl-3-((4-morpholinyl)methyl)pyrrolo-(1,2,3-de)-1,4-benzoxazin-6-yl)(1-naphthalenyl))methanone results in increased expression of MBP protein] (PMID 17880390)

Effects on cell and tissue processes:
- SR 144528 inhibits the reaction [TRH protein results in increased monoatomic ion channel activity], in Paraventricular Hypothalamic Nucleus, Neurons (PMID 26470810)
- SR 144528 inhibits the reaction [JHW 015 results in decreased response to heat], in Tail (PMID 28914627)
